Thiamine diphosphate biosynthesis in Salmonella typhi

Class: Cofactor biosynthesis

Member: Phosphomethylpyrimidine synthase, gene thiC (STY3721), UniProt Q8Z326, EC 4.1.99.17
  5-amino-1-(5-phospho-beta-D-ribosyl)imidazole + S-adenosyl-L-methionine = 4-amino-2-methyl-5-(phosphooxymethyl)pyrimidine + CO + 5'-deoxyadenosine + formate + L-methionine + 3 H(+) [RHEA:24840]
  Cofactors: [4Fe-4S] cluster
  Evidence for the pathway: by sequence model
Member: Thiazole synthase, gene thiG (STY3725), UniProt Q8Z322, EC 2.8.1.10
  [ThiS sulfur-carrier protein]-C-terminal-Gly-aminoethanethioate + 2-iminoacetate + 1-deoxy-D-xylulose 5-phosphate = [ThiS sulfur-carrier protein]-C-terminal Gly-Gly + 2-[(2R,5Z)-2-carboxy-4-methylthiazol-5(2H)-ylidene]ethyl phosphate + 2 H2O + H(+) [RHEA:26297]
  Location: Cytoplasm
  Function: Catalyzes the rearrangement of 1-deoxy-D-xylulose 5-phosphate (DXP) to produce the thiazole phosphate moiety of thiamine. Sulfur is provided by the thiocarboxylate moiety of the carrier protein ThiS. In vitro, sulfur can be provided by H(2)S.
  Evidence for the pathway: by sequence model
Member: tRNA sulfurtransferase, gene thiI (STY0464), UniProt Q8Z8X1, EC 2.8.1.4
  [ThiI sulfur-carrier protein]-S-sulfanyl-L-cysteine + a uridine in tRNA + 2 reduced [2Fe-2S]-[ferredoxin] + ATP + H(+) = [ThiI sulfur-carrier protein]-L-cysteine + a 4-thiouridine in tRNA + 2 oxidized [2Fe-2S]-[ferredoxin] + AMP + diphosphate [RHEA:24176]
  [ThiS sulfur-carrier protein]-C-terminal Gly-Gly-AMP + S-sulfanyl-L-cysteinyl-[cysteine desulfurase] + AH2 = [ThiS sulfur-carrier protein]-C-terminal-Gly-aminoethanethioate + L-cysteinyl-[cysteine desulfurase] + A + AMP + 2 H(+) [RHEA:43340]
  Location: Cytoplasm
  Evidence for the pathway: by sequence model

Sub-pathway: 4-methyl-5-(2-phosphoethyl)-thiazole from 5-(2-hydroxyethyl)-4-methylthiazole
Step 1 of 1: Hydroxyethylthiazole kinase, gene thiM (STY2376), UniProt Q8Z5C8, EC 2.7.1.50
  5-(2-hydroxyethyl)-4-methylthiazole + ATP = 4-methyl-5-(2-phosphooxyethyl)-thiazole + ADP + H(+) [RHEA:24212]
  Cofactors: Mg(2+)
  Function: Catalyzes the phosphorylation of the hydroxyl group of 4-methyl-5-beta-hydroxyethylthiazole (THZ).
  Evidence for the pathway: by sequence model

Sub-pathway: thiamine phosphate from 4-amino-2-methyl-5-diphosphomethylpyrimidine and 4-methyl-5-(2-phosphoethyl)-thiazole
Step 1 of 1: Thiamine-phosphate synthase, gene thiE (STY3722), UniProt Q8Z325, EC 2.5.1.3
  2-[(2R,5Z)-2-carboxy-4-methylthiazol-5(2H)-ylidene]ethyl phosphate + 4-amino-2-methyl-5-(diphosphooxymethyl)pyrimidine + 2 H(+) = thiamine phosphate + CO2 + diphosphate [RHEA:47844]
  2-(2-carboxy-4-methylthiazol-5-yl)ethyl phosphate + 4-amino-2-methyl-5-(diphosphooxymethyl)pyrimidine + 2 H(+) = thiamine phosphate + CO2 + diphosphate [RHEA:47848]
  4-methyl-5-(2-phosphooxyethyl)-thiazole + 4-amino-2-methyl-5-(diphosphooxymethyl)pyrimidine + H(+) = thiamine phosphate + diphosphate [RHEA:22328]
  Cofactors: Mg(2+)
  Evidence for the pathway: by sequence model

Sub-pathway: thiamine phosphate from thiamine
Step 1 of 1: Thiamine kinase, gene thiK (STY1248), UniProt Q8Z7I7, EC 2.7.1.89
  thiamine + ATP => thiamine phosphate + ADP + H(+) [RHEA:12012]
  Evidence for the pathway: by sequence model
